A lipid-related gene of Homo sapiens (LIPID MAPS Proteome Database).

Function: Microtubule-dependent motor protein required for spindle pole assembly during mitosis. Required to stabilize the pericentriolar material (PCM).
Similarity: Belongs to the TRAFAC class myosin-kinesin ATPase superfamily. Kinesin family. {ECO
Similarity: Contains 1 FHA domain.
Similarity: Contains 1 kinesin motor domain. {ECO
Similarity: Contains 1 START domain. {ECO
Subcellular Location: Cytoplasm, cytoskeleton, microtubule organizing center, centrosome, centriole . Nucleus . Note=Localizes throughout the cytoplasm and nucleus during interphase. Localizes to the daughter centriole during mitosis. Disappears in cytokinesis.
Subunit: Interacts with ATAD3A.
Tissue Specificity: Expressed in the central nervous system, muscle cells (heart and skeletal muscle), pancreas, prostate and lung.
GO function: ATPase activity (IBA); ATP binding (IEA); lipid binding (IEA); microtubule binding (IDA); microtubule motor activity (IDA); plus-end-directed microtubule motor activity (IBA)
GO process: ATP catabolic process (IBA); metabolic process (IDA); microtubule-based movement (IBA); spindle assembly (IMP)
GO component: centriole (IDA); cytoplasm (IDA); Golgi apparatus (IDA); kinesin complex (IBA); nucleus (IDA)
Domains: Forkhead-associated (FHA) domain; Kinesin motor domain; Kinesin motor domain, conserved site; Kinesin-like protein; P-loop containing nucleoside triphosphate hydrolase; SMAD/FHA domain; START-like domain; START_lipid-bd_dom

This is STARD9, StAR-related lipid transfer (START) domain containing 9 (Homo sapiens).